Organism: Burkholderia pseudomallei K96243
Source: RegPrecise 3
Regulator type: Transcription factor
Size: 1 genes in 1 operons
Method: comparative genomics reconstruction; positions are relative to the first gene's start codon

Regulated operons:
- pdxO2. Site: TCCGGTTC-(16)-ACTGGTTC-(8)-AAACCGGT at -118 (score 9.9). Genes: pdxO2 (BPSL1309): Pyridoxamine 5'-phosphate oxidase-related, FMN-binding.

Regulon: PdxW2 regulon
Biological process: Pyridoxine/pyridoxal homeostasis
Effector: Pyridoxal-5-phosphate
Regulator family: GntR/MocR
Regulator locus tag: BPSL1310
Regulog: PdxW2 - Burkholderia
